# hsa-miR-526a

Organism: Homo sapiens
Source: miRTarBase
Content: experimentally tested microRNA to target interactions; genes are those of the organism named

Weak evidence from HITS-CLIP, PMID 19536157 (5):
C10orf105, MTF1, MTHFD1L, PPP1R3E, RANBP6

Weak evidence from HITS-CLIP, PMID 23313552 (3):
- ATP11A (ATPase phospholipid transporting 11A)
- RABGEF1 (RAB guanine nucleotide exchange factor 1)
- HOOK3 (hook microtubule tethering protein 3)

Weak evidence from HITS-CLIP, PMID 23824327 (8):
SLC35G1 SV2C TAS2R30 ULBP3 TAOK1 DYRK4 ADH5 TNFAIP3

Weak evidence from HITS-CLIP, PMID 27418678 (2):
ATP5PB, NFATC3

Weak evidence from PAR-CLIP, PMID 20371350 (9):
AURKA, GRPEL2, GTPBP3, RPL41, SLC31A1, TAF7, TEF, TOB2, USP45

Weak evidence from PAR-CLIP, PMID 21572407 (7):
- H3-5 (H3.5 histone)
- BEND4 (BEN domain containing 4)
- PMAIP1 (phorbol-12-myristate-13-acetate-induced protein 1)
- CCNG1 (cyclin G1)
- TJAP1 (tight junction associated protein 1)
- PPP1R12A (protein phosphatase 1 regulatory subunit 12A)
- CBX4 (chromobox 4)

Weak evidence from PAR-CLIP, PMID 22012620 (4):
PCSK1, HEPHL1, ZNF566, EIF4H

Weak evidence from PAR-CLIP, PMID 22100165 (6):
FOXO1 TRPV2 NDUFV3 HPS4 KDM5A TMEM245

Weak evidence from PAR-CLIP, PMID 23446348 (8):
- AMD1 (adenosylmethionine decarboxylase 1)
- CDC5L (cell division cycle 5 like)
- CYGB (cytoglobin)
- H3-3B (H3.3 histone B)
- MRPL51 (mitochondrial ribosomal protein L51)
- MSANTD4 (Myb/SANT DNA binding domain containing 4 with coiled-coils)
- PPP2CA (protein phosphatase 2 catalytic subunit alpha)
- RPRD2 (regulation of nuclear pre-mRNA domain containing 2)

Weak evidence from PAR-CLIP, PMID 23592263 (1):
TERF2IP

Weak evidence from PAR-CLIP, PMID 24398324 (1):
NRAS

Weak evidence from PAR-CLIP, PMID 26701625 (4):
GATAD2A, NCAN, ACACA, ACTG1

Weak evidence from PAR-CLIP, PMID 27292025 (3):
OCLN CALM1 RPL13A
